# DVUA0143 regulon

Organism: Desulfomicrobium baculatum DSM 4028
Source: RegPrecise 3
Regulator type: Transcription factor
Regulation mode: activator
Size: 12 genes in 3 operons
Method: comparative genomics reconstruction; positions are relative to the first gene's start codon

Regulated operons:
Operon nifV
  Site: AGACAAAAATGTAG at -156 (score 4)
  nifV (Dbac_0833): pyruvate carboxyltransferase
Operon nifH-Dbac_0835-Dbac_0836-nifD-nifK-Dbac_0839-Dbac_0840-nifE-nifN-nifB
  Site: CTACATTTTTGTCT at -184 (score 5.3)
  nifH (Dbac_0834): Nitrogenase (molybdenum-iron) reductase and maturation protein NifH
  Dbac_0835: nitrogen regulatory protein P-II
  Dbac_0836: nitrogen regulatory protein P-II
  nifD (Dbac_0837): Nitrogenase (molybdenum-iron) alpha chain (EC 1.18.6.1)
  nifK (Dbac_0838): Nitrogenase (molybdenum-iron) beta chain (EC 1.18.6.1)
  Dbac_0839: Dinitrogenase iron-molybdenum cofactor biosynthesis protein
  Dbac_0840: ferredoxin, 2fe-2s
  nifE (Dbac_0841): Nitrogenase FeMo-cofactor scaffold and assembly protein NifE
  nifN (Dbac_0842): Nitrogenase FeMo-cofactor scaffold and assembly protein NifN
  nifB (Dbac_0843): Nitrogenase FeMo-cofactor synthesis FeS core scaffold and assembly protein NifB
Operon Dbac_0547
  Site: CCACATTTTTGTCG at -120 (score 4.8)
  Dbac_0547: hypothetical protein

Biological process: Nitrogen fixation
Regulator family: Fis
Regulator locus tag: Dbac_0594
Regulog: DVUA0143 - Desulfovibrionales
